Phospholipid metabolism in Lactobacillus delbrueckii subsp. bulgaricus (strain ATCC BAA-365 / Lb-18)

Class: Lipid metabolism

Member: Phosphate acyltransferase, gene plsX (LBUL_1295), UniProt Q049Q4, EC 2.3.1.274
  a fatty acyl-[ACP] + phosphate = an acyl phosphate + holo-[ACP] [RHEA:42292]
  Location: Cytoplasm
  Function: Catalyzes the reversible formation of acyl-phosphate (acyl-PO(4)) from acyl-[acyl-carrier-protein] (acyl-ACP). This enzyme utilizes acyl-ACP as fatty acyl donor, but not acyl-CoA.
  Evidence for the pathway: by sequence model
